Disease: Mycosis fungoides
KEGG disease H01463
Category: Cancer

Mycosis fungoides (MF) is the most common type of primary cutaneous T-cell lymphomas (CTCL), which are a heterogeneous group of malignancies derived from skin-homing T cells. MF presents in the skin with erythematous patches, plaques, and less frequently, tumours. Although the aetiologies of MF are unknown, important insights have been gained in the immunological and genetic perturbations that are associated with these diseases. Mutations in the p53, p15, p16, JunB, and PTEN genes generally occur in later-stage disease. Loss of normal apoptotic T-cell pathways has also been reported. Apoptosis is partly mediated by death receptors, notably Fas, which is part of the tumor necrosis factor family of receptors. Decreased and/or defective Fas expression by neoplastic T cells has been associated with advanced/aggressive disease and impaired Fas-mediated apoptosis.

[Genes]
  p16/INK4a, ARF (mutation,deletion) (cyclin dependent kinase inhibitor 2A)
  p15/INK4b (mutation, deletion) (cyclin dependent kinase inhibitor 2B)
  PTEN (mutation) (phosphatase and tensin homolog)
  p53 (mutation) (tumor protein p53)
  JUNB (mutation) (JunB proto-oncogene, AP-1 transcription factor subunit)
  Fas (loss of expression) (Fas cell surface death receptor)
  Nav3 (deletion) (neuron navigator 3)
  c-MYC (amplification) (MYC proto-oncogene, bHLH transcription factor)

[Drugs]
  Triamcinolone acetonide
  Dexamethasone
  Dexamethasone sodium phosphate
  Hydrocortisone
  Hydrocortisone sodium succinate
  Prednisolone
  Prednisolone sodium phosphate
  Prednisone
  Methylprednisolone
  Methylprednisolone sodium succinate
  Methylprednisolone acetate
  Cortisone acetate
  Cyclophosphamide
  Mechlorethamine hydrochloride
  Methotrexate sodium
  Vinblastine sulfate
  Pemigatinib (FGFR1 rearrangement)
  Brentuximab vedotin (CD30 expressing)
  Mogamulizumab (CCR4-directed)
  Bexarotene
  Vorinostat
  Romidepsin
  Denileukin diftitox (CD25 express)

[Parent group]
  Non-Hodgkin lymphoma

[Classification]
  Human diseases in ICD-11 classification > 02 Neoplasms > Neoplasms of haematopoietic or lymphoid tissues > Mature T-cell or NK-cell neoplasms > Mature T-cell or NK-cell lymphomas and lymphoproliferative disorders, primary cutaneous specified types > 2B01  Mycosis fungoides

[Cross-references]
  ICD-11: 2B01
  MeSH: D009182

[References]
  Hwang ST et al. Mycosis fungoides and Sezary syndrome. Lancet 371:945-57 (2008) doi:10.1016/S0140-6736(08)60420-1
  Beyer M et al. Pathogenesis of Mycosis fungoides. J Dtsch Dermatol Ges 9:594-8 (2011) doi:10.1111/j.1610-0387.2011.07635.x
  Jawed SI et al. Primary cutaneous T-cell lymphoma (mycosis fungoides and Sezary syndrome): part I. Diagnosis: clinical and histopathologic features and new molecular and biologic markers. J Am Acad Dermatol 70:205.e1-16; quiz 221-2 (2014) doi:10.1016/j.jaad.2013.07.049
  Laharanne E et al. CDKN2A-CDKN2B deletion defines an aggressive subset of cutaneous T-cell lymphoma. Mod Pathol 23:547-58 (2010) doi:10.1038/modpathol.2009.196
  Smoller BR. Mycosis fungoides: what do/do not we know? J Cutan Pathol 35 Suppl 2:35-9 (2008) doi:10.1111/j.1600-0560.2008.01120.x
  Karenko L et al. Primary cutaneous T-cell lymphomas show a deletion or translocation affecting NAV3, the human UNC-53 homologue. Cancer Res 65:8101-10 (2005) doi:10.1158/0008-5472.CAN-04-0366
  Wu PA et al. Interventions for mycosis fungoides: critical commentary on a Cochrane Systematic Review. Br J Dermatol 170:1015-20 (2014) PMID:24841586 [drug]
  Galper SL et al. Diagnosis and management of mycosis fungoides. Oncology (Williston Park) 24:491-501 (2010) PMID:20568590 [drug]
